Type: complex
Organism: Homo sapiens

Targets:
1. [this complex] up-regulates BLM by binding. PMID 15064730

Regulator: MSH2/MSH6
Identifier: SIGNOR-C60
Members: MSH2, MSH6